Slc25a30 (MGI:MGI:1914804)
Organism: Mus musculus
Type: Gene Ontology causal activity model

Other statements:
- Slc25a30 (located in mitochondrion) [high throughput direct assay: PMID 18614015]